bilobalide
Homo sapiens, Comparative Toxicogenomics Database, MeSH C073710

Interactions in context:
- bilobalide inhibits the reaction [APP protein results in decreased phosphorylation of CREB1 protein] (PMID 18001288)
- [Quercetin co-treated with kaempferol co-treated with 3-methylquercetin co-treated with ginkgolide A co-treated with ginkgolide B co-treated with ginkgolide C co-treated with ginkgolide J co-treated with bilobalide] affects the activity of CYP1A1 protein (PMID 21329749)
- [Quercetin co-treated with kaempferol co-treated with 3-methylquercetin co-treated with ginkgolide A co-treated with ginkgolide B co-treated with ginkgolide C co-treated with ginkgolide J co-treated with bilobalide] inhibits the reaction [Benzo(a)pyrene results in increased activity of CYP1A1 protein] (PMID 21329749)
- [Quercetin co-treated with kaempferol co-treated with 3-methylquercetin co-treated with ginkgolide A co-treated with ginkgolide B co-treated with ginkgolide C co-treated with ginkgolide J co-treated with bilobalide] inhibits the reaction [Tetrachlorodibenzodioxin results in increased activity of CYP1A1 protein] (PMID 21329749)
